APAF1: innate immunity interactions
Curated in InnateDB. Organism: Homo sapiens.

- APAF1 interacts with CASP9 (physical association). two hybrid, PMID 19337385; molecular sieving, PMID 19494828; affinity chromatography technology, PMID 9390557; affinity chromatography technology, PMID 9539746; affinity chromatography technology, PMID 11113115; affinity chromatography technology, PMID 9488720; coimmunoprecipitation, PMID 9390557; affinity chromatography technology, PMID 11242052; affinity chromatography technology, PMID 19698783
- APAF1 interacts with PPP1CA (physical association). coimmunoprecipitation, epithelial cell of lung, lung adenocarcinoma cell line, PMID 17274640; affinity chromatography technology, PMID 17274640
- APAF1 physically interacts with XIAP (physical interaction). gst pull down, monocyte, peripheral blood, PMID 11230124; gst pull down, kidney cell line, PMID 12181739
- Complex of 3 interactors (physical association). coimmunoprecipitation, PMID 12874265
- Complex of 4 interactors (physical association). coimmunoprecipitation, epithelial cell, breast adenocarcinoma cell line, PMID 16352606
- Complex of 4 interactors (physical association). coimmunoprecipitation, epithelial cell, large cell lung cancer cell line, PMID 19118655
- Complex of 4 interactors (physical interaction). coimmunoprecipitation, epithelial cell, breast adenocarcinoma cell line, PMID 16352606